Heatr5b (MGI:MGI:2444098)
Organism: Mus musculus
Type: Gene Ontology causal activity model

Annotated activities:
- Heatr5b has protein binding; input Eef1a1 [physical interaction: PMID 21689717]